Organism: Wigglesworthia glossinidia brevipalpis

Sub-pathway: carbamoyl phosphate from bicarbonate
Step 1 of 1: Carbamoyl phosphate synthase small chain, gene carA (WIGBR0240), UniProt Q8D3H7, EC 6.3.5.5
  hydrogencarbonate + L-glutamine + 2 ATP + H2O = carbamoyl phosphate + L-glutamate + 2 ADP + phosphate + 2 H(+) [RHEA:18633]
  L-glutamine + H2O = L-glutamate + NH4(+) [RHEA:15889]
  Function: Small subunit of the glutamine-dependent carbamoyl phosphate synthetase (CPSase). CPSase catalyzes the formation of carbamoyl phosphate from the ammonia moiety of glutamine, carbonate, and phosphate donated by ATP, constituting the first step of 2 biosynthetic pathways, one leading to arginine and/or urea and the other to pyrimidine nucleotides. The small subunit (glutamine amidotransferase) binds and cleaves glutamine to supply the large subunit with the substrate ammonia.
  Evidence for the pathway: by sequence model

Pathway: L-arginine biosynthesis (amino-acid biosynthesis) in Wigglesworthia glossinidia brevipalpis.
